# HYCC1
Organism: Homo sapiens

Complexes listed under this subunit:
- TTC7B x2, HYCC1 x2 [PDB; PDB:5dse]